Olfr687 (MGI:MGI:3030521)
Organism: Mus musculus
Type: Gene Ontology causal activity model

Annotated activities:
- Or56b6 acts causally upstream of or within sensory perception of smell [sequence alignment: PMID 14611657]
- Or56b6 acts causally upstream of or within G protein-coupled receptor signaling pathway [sequence alignment: PMID 14611657]
- Or56b6 has olfactory receptor activity [sequence alignment: PMID 14611657]
Other statements:
- Or56b6 (located in membrane) [sequence alignment: PMID 14611657]